ASPDH (Homo sapiens): relations recorded in Comparative Toxicogenomics Database

ASPDH is affected by Arsenic [PMID 25304211]; Lasiocarpine [PMID 32234424]; N-Nitrosopyrrolidine [PMID 32234424]; O-methyleugenol [PMID 32234424]; Resveratrol [PMID 23557933]; Rosiglitazone [PMID 25572481]; aflatoxin B1 [PMID 30157460]; atrazine [PMID 22378314]; benzo[a]pyrene [PMID 19770486, 27901495, 30157460, 32234424]; cisplatin [PMID 27392435]; ivermectin [PMID 32959892]; urethane [PMID 28818685]; valproic acid [PMID 29154799].